XMP biosynthesis via salvage pathway in Pseudomonas fluorescens (strain SBW25)

Class: Purine metabolism

Sub-pathway: XMP from xanthine
Step 1 of 1: Xanthine phosphoribosyltransferase, gene xpt (PFLU_5962), UniProt C3K452, EC 2.4.2.22
  XMP + diphosphate = xanthine + 5-phospho-alpha-D-ribose 1-diphosphate [RHEA:10800]
  Location: Cytoplasm
  Evidence for the pathway: by sequence model
